# Menthofuran
KEGG compound C09868

Properties
Formula: C10H14O
Exact mass: 150.1045
Mol weight: 150.22

Classification
Lipids > PR  Prenol lipids > PR01 Isoprenoids > PR0102 C10 isoprenoids (monoterpenes) > PR010209 Menthane monoterpenoids
Phytochemical compounds > Terpenoids > Monoterpenoids (C10) > Cyclic monoterpenes

Cross-references
CAS: 494-90-6
PubChem: 12054
ChEBI: 50542
KNApSAcK: C00003049
J-GLOBAL: J11.817F
